# OVOL2 (ovo like zinc finger 2)

Organism: Homo sapiens
Source: CollecTRI2
Regulator class: DNA-binding transcription factor
Content: signed links from curated resources and from text mining of abstracts (ExTRI2); counts in brackets are statements of an increase or a decrease

Activated targets (6):
- KDR (kinase insert domain receptor): ExTRI2; PMID 25267199
- RAB25 (RAB25, member RAS oncogene family): ExTRI2; PMID 25788534
- CDH1 (cadherin 1): ExTRI2 (2 up, 0 down); PMID 25788534, 27884772
- ERVFRD-1 (endogenous retrovirus group FRD member 1, envelope): ExTRI2; PMID 32244352
- PRL (prolactin): ExTRI2; PMID 32244352
- GCM1 (GCM transcription factor 1): ExTRI2; PMID 32244352

Repressed targets (23):
- CD24 (CD24 molecule): ExTRI2; PMID 35996562
- CD44 (CD44 molecule (IN blood group)): ExTRI2; PMID 35996562
- CDH2 (cadherin 2): GOA
- CXCL16 (C-X-C motif chemokine ligand 16): ExTRI2; PMID 34098198
- DDR2 (discoidin domain receptor tyrosine kinase 2): ExTRI2; PMID 30587547
- EOMES (eomesodermin): ExTRI2; PMID 32244352
- ESRRB (estrogen related receptor beta): ExTRI2; PMID 32244352
- ID2 (inhibitor of DNA binding 2): ExTRI2 (0 up, 4 down); PMID 32244352
- IGFBP7 (insulin like growth factor binding protein 7): ExTRI2; PMID 36681667
- MAP3K8 (mitogen-activated protein kinase kinase kinase 8): ExTRI2; PMID 34098198
- MYC (MYC proto-oncogene, bHLH transcription factor): ExTRI2 (0 up, 2 down); PMID 19700410, 28339425
- NOTCH1 (notch receptor 1): ExTRI2 (0 up, 2 down); PMID 19700410
- NR2F1 (nuclear receptor subfamily 2 group F member 1): ExTRI2; PMID 35082283
- RHOJ (ras homolog family member J): ExTRI2; PMID 35337349
- RHOU (ras homolog family member U): ExTRI2; PMID 35337349
- SMAD4 (SMAD family member 4): ExTRI2, GOA (0 up, 2 down); PMID 28455959
- SMAD7 (SMAD family member 7): ExTRI2, GOA (1 up, 1 down); PMID 28455959
- SNAI2 (snail family transcriptional repressor 2): ExTRI2, GOA (0 up, 2 down); PMID 26619963
- TWIST1 (twist family bHLH transcription factor 1): ExTRI2, GOA (0 up, 6 down); PMID 27884772, 30587547
- TWIST2 (twist family bHLH transcription factor 2): GOA
- VIM (vimentin): ExTRI2, GOA (0 up, 2 down); PMID 27884772
- ZEB1 (zinc finger E-box binding homeobox 1): ExTRI2, GOA (1 up, 10 down); PMID 29872308, 32106476, 26749309, 29499165, 29721073
- ZEB2 (zinc finger E-box binding homeobox 2): ExTRI2, GOA (0 up, 3 down); PMID 33989778

Targets with no sign in the literature, given a negative sign by the database's default rules (4):
- ETV2 (ETS variant transcription factor 2): ExTRI2; PMID 25267199
- SKP2 (S-phase kinase associated protein 2): ExTRI2; PMID 30542118
- IL10 (interleukin 10): ExTRI2; PMID 34033850
- MUL1 (mitochondrial E3 ubiquitin protein ligase 1): ExTRI2; PMID 30542118
